GW 2433
Homo sapiens, Comparative Toxicogenomics Database, MeSH C110636

GW 2433 binds to protein:
- PPARD (PMID 17290005)

Interactions in context:
- Ro 41-5253 inhibits the reaction [GW 2433 binds to PPARD protein] (PMID 17290005)
